Mechanosensitive channel Piezo1/2 proteins in skeleton and other tissues
Roles of mechanosensitive channel Piezo1/2 proteins in skeleton and other tissues. Lei Qin, et al. Bone Res. 2021;9:44. PMC8526690, F3

Piezo1 signaling in osteoblast lineage cells. a The activation of Piezo1 channels in primary MSCs or UE7T-13 cell lines can be triggered by hydrostatic pressure (HP), fluid shear stress (FSS), matrix rigidity, and Yoda1, which further activate the Ppp3a-Nfat/Yap-Wnt pathway through Ca2+ signals and Bmp signals through the Erk1/2-p38 pathways. The activation of Piezo1 in MSCs leads to osteoblastic differentiation and inhibition of adipocytic differentiation. b Mechanical stimuli, such as FSS, poking, and exercise, induce Piezo1 activation in MSC-derived osteoblasts and MC3TC-E1 cell lines. Piezo1 activation stimulates intracellular signal responses, including Ca2+ flux, CamKII-Creb signaling, Akt-Gsk3β signaling, and collagen type 2 and 9 expression in osteoblasts. As a result, Piezo1 activation enhances osteoblastic differentiation but inhibits osteoclastic activation. c Piezo1 channels from primary osteocytes, MLO-Y4 or IDG-SW3 cell lines can be triggered by FSS and stretching stimuli. The activation of Piezo1 further induces Ca2+ flux, phosphorylation of Akt, and Yap1 activation in osteocytes. As a result, Piezo1 channels contribute to bone formation in these cells

Automatic matches of the figure's words to Homo sapiens gene names (unchecked): PIEZO1, MSC, HP, ATF4, RUNX2, AIP, CTNNB1, SOST, TNFRSF11B, PTGS2
Automatic matches of the figure's words to Mus musculus gene names (unchecked): Piezo1, Msc, Hp, Atf4, Runx2, alp, Aip, Ctnnb1, Sost, Wnt1, Tnfrsf11b, Ptgs2
